HrcA regulon
Fervidobacterium nodosum Rt17-B1, RegPrecise 3

Biological process: Heat shock response
Effector: Heat shock
Regulator family: HrcA
Regulator locus tag: Fnod_1242
Regulog: HrcA - Thermotogales
Regulator type: Transcription factor
Regulation mode: repressor
Size: 10 genes in 6 operons
Method: comparative genomics reconstruction; positions are relative to the first gene's start codon

Regulated operons:
- hsp20. Sites: TTATCATTATTAAGTTACAACTGATAA at -244 (score 5.7); TTATCACTCTTGACAATTGAGTGATAA at -141 (score 6.5). Genes: hsp20 (Fnod_0102): Chaperone Hsp20.
- recF-rgyR. Site: TTATCACTCCATCTTGTCAAGTGATAA at -93 (score 5.8). Genes: recF (Fnod_1362): DNA replication and repair protein RecF; rgyR (Fnod_1363): Reverse gyrase.
- groS-groL. Site: TTAACAAACGGAATATTAGAGTGATAA at -61 (score 5.8). Genes: groS (Fnod_1544): GroES chaperonin; groL (Fnod_1543): GroEL chaperonin.
- hrcA-grpE-dnaJ. Site: TTGGCAGATGGATAATAAGTTTGCTAA at -103 (score 5.1). Genes: hrcA (Fnod_1242): Heat shock response regulator, HrcA family; grpE (Fnod_1243): Heat shock protein; dnaJ (Fnod_1244): Chaperone Hsp40.
- clpB. Site: ATATCACTCTTGACATATAAGTGATAA at -85 (score 6). Genes: clpB (Fnod_0310): Chaperone protein.
- dnaK. Site: TTATCACTCTTGACAAATGATTGCTAA at -82 (score 6.4). Genes: dnaK (Fnod_1209): Chaperone Hsp70.
